Organism: Homo sapiens
Category: Metabolic

Summary
Metabolites of Tolcapone are predicted with biotransformer.

Proteins
Cytochrome P450 3A4 (CYP3A4, P08684)

Compounds and other labels in the diagram
Liver; Tolcapone

References
PMID 35536252, PMID 11181494, PMID 3460094, PMID 3267210

Pathway: Tolcapone Predicted Metabolism Pathway (SMP0174563, PW176238)